MNXR197195: RXN-9913.c

Reaction: Maleylacetate + 2 H(+) + chloride = 2-[(2R)-2-chloro-2,5-dihydro-5-oxofuryl]acetate + H2O
Mass and charge balanced.
Compounds:
- Maleylacetate (MNXM1363850; seedM:cpd01498), C6H4O5, charge -2, SMILES O=C([O-])/C=C\C(=O)CC(=O)[O-]
- H(+) (MNXM1; mnx:PROTON), H, charge 1, SMILES [H+]
- chloride (MNXM735978; chebi:17996), Cl, charge -1, SMILES [Cl-]
- 2-[(2R)-2-chloro-2,5-dihydro-5-oxofuryl]acetate (MNXM733093; chebi:85538), C6H4ClO4, charge -1, SMILES O=C([O-])C[C@@]1(Cl)C=CC(=O)O1
- H2O (WATER; mnx:WATER), H2O, charge 0, SMILES [H]O[H]

The same reaction in each source database:
- ModelSEED rxn25933 (RXN-9913.c): H2O + 2-Chloro-5-oxo-2,5-dihydrofuran-2-acetate = 2 H+ + Cl- + Maleylacetate
